MNXR121195: reaction in the MetaNetX namespace

Reaction: 2'-N-hydroxynocardicin C + 2 an oxidized ferredoxin [iron-sulfur] cluster + H2O = 2 a reduced ferredoxin [iron-sulfur] cluster + H(+) + nocardicin C + O2
Mass and charge balanced.
Compounds:
- 2'-N-hydroxynocardicin C (MNXM164075; chebi:231961), C23H25N4O9, charge -1, SMILES [NH3+][C@H](CCOC1=CC=C([C@@H](NO)C(=O)N[C@H]2CN([C@@H](C(=O)[O-])C3=CC=C(O)C=C3)C2=O)C=C1)C(=O)[O-]
- an oxidized ferredoxin [iron-sulfur] cluster (MNXM178; metacycM:Oxidized-ferredoxins), Fe2S2*8, charge 2, SMILES [*][*][Fe+3]1([*][*])[S-2][Fe+3]([*][*])([*][*])[S-2]1
- H2O (WATER; mnx:WATER), H2O, charge 0, SMILES [H]O[H]
- a reduced ferredoxin [iron-sulfur] cluster (MNXM169; metacycM:Reduced-ferredoxins), Fe2S2*8, charge 1, SMILES [*][*][Fe+2]1([*][*])[S-2][Fe+3]([*][*])([*][*])[S-2]1
- H(+) (MNXM1; mnx:PROTON), H, charge 1, SMILES [H+]
- nocardicin C (MNXM64823; chebi:131948), C23H26N4O8, charge 0, SMILES [NH3+][C@@H](C(=O)N[C@H]1CN([C@@H](C(=O)[O-])C2=CC=C(O)C=C2)C1=O)C1=CC=C(OCC[C@@H]([NH3+])C(=O)[O-])C=C1
- O2 (MNXM735438; chebi:15379), O2, charge 0, SMILES O=O

The same reaction in each source database:
- MetaCyc RXN-17840: nocardicin C + dioxygen + 2 a reduced ferredoxin [iron-sulfur] cluster + H+ = 2'-N-hydroxy-nocardicin c + H2O + 2 an oxidized ferredoxin [iron-sulfur] cluster
